Pathway figure: Amelioration of CCl4 induced liver injury in swiss albino mice by antioxidant rich leaf extract of Croton bonplandianus Baill
Paper: Amelioration of CCl4 induced liver injury in swiss albino mice by antioxidant rich leaf extract of Croton bonplandianus Baill. Somit Dutta, et al. PLoS One. 2018;13(4):e0196411. PMC5927454, F15
Text mining of the figure suggests these Homo sapiens genes: CYP2E1, NDUFA13, SON

Caption: The pathway demonstrates the mechanism of CCl4 induced hepatotoxicity which is predominantly mediated by oxidative stress and inflammatory injury due to the formation of reactive metabolic intermediates and the free radical formation cascade during xenobiotic induced hepatotoxicity causing oxidative and nitrosative stress. Cyt P450 = cytochrome P450, CCl3● = trichloromethyle radical, CCl3OO● = trichloromethylperoxy radical, TNF-α = tumor necrosis factor-α,; HOCl: Hypochlorous acid; H2O2: Hydrogen peroxide; 1O2: Singlet oxygen; O2.-: Superoxide; OH.: Hydroxyl radical; 8-OHdG: 8-hydroxy2-deoxy guanosine; OONO-: Peroxynitrate; NO.: Nitric oxide; Fe2+: Iron ion; Cu+: Copper ion; Cl-: Chlorine ion; ROS: Reactive oxygen species; RNS: Reactive nitrogen species; NOS: Nitric oxide synthase; MPO: Myeloperoxidase; MDA: Malondialdehyde.
